Putative uncharacterized protein PGD (gene PGD, UniProt A9Z1X1, HMDBP07405, locus 1p36.3-p36.13); also called SubName: cDNA FLJ51182, highly similar to 6-phosphogluconate dehydrogenase, decarboxylating (EC 1.1.1.44)

Organism: Homo sapiens
Type: enzyme
General function: Involved in oxidoreductase activity
Domains: 6PGD (PF00393)

Associated metabolites
6-Phosphogluconic acid; D-Ribulose 5-phosphate; Carbon dioxide; Angiotensin II; Phenol; NADP; NADPH; Manganese

Pathways
Glucose-6-phosphate dehydrogenase deficiency (SMP00518); pentose phosphate pathway; Ribose-5-phosphate isomerase deficiency (SMP00519); Transaldolase deficiency (SMP00520)

Gene Ontology
Function: oxidoreductase activity; phosphogluconate dehydrogenase (decarboxylating) activity; oxidoreductase activity, acting on the ch-oh group of donors, nad or nadp as acceptor; oxidoreductase activity, acting on ch-oh group of donors; coenzyme binding; nadp or nadph binding; binding; nucleotide binding; catalytic activity; cofactor binding
Process: oxidation reduction; glucose catabolic process; small molecule metabolic process; metabolic process; pentose-phosphate shunt; glucose metabolic process; hexose metabolic process; monosaccharide metabolic process; alcohol metabolic process

References
PMID 16710414